manzamine A
organism not stated, Comparative Toxicogenomics Database, MeSH C078290

Manzamine A results in decreased activity of protein:
- GSK3B (PMID 22050263)
